Pathway figure: L-ascorbic acid biosynthesis by the L-galactose pathway (A) and the ascorbate-glutathione cycle (B) in plants
Paper: Ascorbic acid metabolism during sweet cherry (Prunus avium) fruit development. Dong Liang, et al. PLoS One. 2017;12(2):e0172818. PMC5330498, F1

Caption: L-ascorbic acid biosynthesis by the L-galactose pathway (A) and the ascorbate-glutathione cycle (B) in plants. The enzymes catalyzing the reactions are as follows: glucose-6-phosphate isomerase (GPI), mannose-6-phosphate isomerase (PMI), phosphomannomutase (PMM), GDP-mannose pyrophosphorylase (GMP), GDP-mannose-3′,5′-epimerase (GME), GDP-L-galactose phosphorylase (GGP), L-galactose-1-phosphate phosphatase (GPP), L-galactose dehydrogenase (GalDH), L-galactono-1,4-lactone dehydrogenase (GalLDH), ascorbate peroxidase (APX), monodehydroascorbate reductase (MDHAR), dehydroascorbate reductase (DHAR), ascorbate oxidase (AO), and glutathione reductase (GR).
